Genotype-specific basis for reprogramming competence
Competence for Chemical Reprogramming of Sexual Fate Correlates with an Intersexual Molecular Signature in Caenorhabditis elegans. Elena P. Sorokin, et al. Genetics. 2014 Oct;198(2):561-575. PMC4196613, Figure 7

Model for genotype-specific basis for reprogramming competence. (A) Simplified network for gamete fate specification in wild-type XX adults. The sex determination pathway is set to the female mode and oocyte fate specification; MAP kinase activity is low and therefore does not promote the sperm fate; PUF-8 and FBF-1 promote the oocyte fate via repression of both sex determination and MAP kinase pathways as well as repression of terminal gamete fate regulators fog-1 and fog-3. This model is based largely on established regulatory relationships, but also posits the existence of a PUF hub composed of PUF-8 and FBF-1 RNA-binding proteins. Relevant MPK-1 substrates are not known, but FOG-1 and FOG-3 proteins are candidates. See text for further explanation and references. (B) Model for sperm/oocyte specification in mutants with a reprogramming competent genotype (puf-8; lip-1 and fbf-1; lip-1). Without drug (left), germlines are set to the male mode of sperm fate specification. The PUF hub operates at reduced strength because one PUF protein is removed, and MAP kinase is hyperactivated because lip-1 is removed; the reduced-strength PUF hub is postulated to generate a sexually intermediate molecular signature. With drug (right), the U0126 MEK inhibitor reduces MAP kinase hyperactivation and permits the reduced-strength PUF hub to drive the oocyte fate. (C) Model for sperm/oocyte specification in mutants with a noncompetent genotype (puf-8 fbf-1; lip-1 depicted here). Without drug (left) or with drug (right), elimination of the PUF hub prevents oocyte fate specification regardless of MAP kinase activity. A similar explanation would hold for puf-8 fbf-1, which would not experience the hyperactivated ERK/MAPK depicted here for puf-8 fbf-1; lip-1.

Automatic matches of the figure's words to Caenorhabditis elegans gene names (unchecked): fem-1, fem-2, tra-2, fem-3, fog-1, fog-3, puf-8, fbf-1, lin-45, let-60, lip-1
